Organism: Shewanella sediminis (strain HAW-EB3)

Sub-pathway: phosphatidylethanolamine from CDP-diacylglycerol
Step 2 of 2: Phosphatidylserine decarboxylase proenzyme, gene psd (Ssed_0788), UniProt A8FRC6, EC 4.1.1.65
  a 1,2-diacyl-sn-glycero-3-phospho-L-serine + H(+) = a 1,2-diacyl-sn-glycero-3-phosphoethanolamine + CO2 [RHEA:20828]
  Cofactors: pyruvate
  Location: Cell membrane; Peripheral membrane protein
  Function: Catalyzes the formation of phosphatidylethanolamine (PtdEtn) from phosphatidylserine (PtdSer).
  Evidence for the pathway: by sequence model

Pathway: phosphatidylethanolamine biosynthesis (phospholipid metabolism) in Shewanella sediminis (strain HAW-EB3).
